YWHAE: pathway-derived functional interactions
Reactome functional interaction network. Organism: Homo sapiens.

YWHAE acts on [activation, same complex, shared input] LNPEP, MAP2K1, MAP2K2.
YWHAE acts on [activation] CRTC2, SLC2A4, VAMP2.
YWHAE acts on [catalysis] CHM, CHML, GDI1, GDI2, RAB35, RAB8A.
YWHAE acts on and is acted on by [activation, same complex, shared input] KSR1.
YWHAE acts on and is acted on by [activation] MAPK1, MAPK3.
YWHAE inhibits (-) [inhibition, same complex, shared input] HSF1, TSC2.
YWHAE is acted on by [activation, same complex, same reaction, shared input] BRAF, RAF1.
YWHAE is acted on by [activation, same complex] CSNK1D, CSNK1E, PPP2R1A.
YWHAE is acted on by [activation] AKT1, CSNK1A1, CSNK1G1, CSNK1G2, CSNK1G3, HRAS, KRAS, NRAS, PIN1, PPP2CA, PPP2R2A, PPP2R2B, PRKCA, RAN, SEPTIN2, XPO1.
YWHAE is acted on by [catalysis, same complex, shared input] PLK1.
YWHAE is acted on by [catalysis] PPP3CC, PPP3R1.
YWHAE is acted on by [expression control] GATA2.
YWHAE is functionally linked, without direction, to [same complex, same reaction, shared input] DDIT4.
YWHAE is functionally linked, without direction, to [same complex, shared input] AHI1, AJUBA, AKT1S1, B9D1, B9D2, BAD, BEX3, BORA, C2CD3, CBY1, CC2D2A, CDC25B, CDC25C, CDKN1B, CEP164, CEP83, CEP89, CTNNB1, DENND1A, DEPTOR, EIF2A, FBF1, FOXO1, FOXO3, FOXO4, HDAC4, HDAC5, HMMR, ITGA6, ITGB4, MARK4, MITF, MKS1, MLST8, MST1, MST1R, MTOR, MZT1, MZT2A, MZT2B, NDEL1, NEDD1, NFKB1, NGF, NGFR, NME7, NPHP1, NPHP4, NUMA1, RAB11A, RAB3IP, RPGRIP1L, RPTOR, SCLT1, SIK1, SIK3, SORT1, TBC1D1, TCTN1, TCTN2, TCTN3, TERT, TMEM216, TMEM67, TPX2, TTBK2, TUBG1, TUBG2, TUBGCP2, TUBGCP3, TUBGCP4, TUBGCP5, TUBGCP6, WWTR1, YWHAG.
YWHAE is functionally linked, without direction, to [same complex] ACTR1A, AKAP9, ALMS1, AURKA, CALM3, CCP110, CDK1, CDK5RAP2, CEP131, CEP135, CEP152, CEP162, CEP192, CEP250, CEP290, CEP41, CEP43, CEP57, CEP63, CEP70, CEP72, CEP76, CEP78, CEP97, CETN2, CKAP5, CLASP1, CNTRL, CPAP, DCTN1, DCTN2, DCTN3, DYNC1H1, DYNC1I2, DYNLL1, HAUS1, HAUS2, HAUS3, HAUS4, HAUS5, HAUS6, HAUS7, HAUS8, HSP90AA1, IQCB1, KIF24, MAPRE1, NDE1, NEK2, NINL, ODF2, OFD1, PAFAH1B1, PCM1, PCNT, PLK4, PRKACA, PRKAR2B, SDCCAG8, SFI1, SSNA1, TSC1, TUBA1A, TUBA4A, TUBB, TUBB4A, TUBB4B.
YWHAE is functionally linked, without direction, to [shared input] KPNA1, SFN, YWHAB, YWHAH, YWHAQ, YWHAZ.
YWHAE is inhibited by (-) [inhibition, same complex, shared input] TBC1D4.
YWHAE is inhibited by (-) [inhibition] CDK5, CDK5R1.